# malA to malP operon

Organism: Bacillus subtilis 168
Source: SubtiWiki

Genes in order:
1. malA (BSU_08180): 6-phospho-alpha-glucosidase
2. glvR (BSU_08190): transcriptional activator
3. malP (BSU_08200): maltose-specific PTS, EIICB

Repressed by: ccpA
Activated by: glvR
Sigma factor: sigA
